Reaction: UDP-N-acetyl-alpha-D-galactosamine (MNXM1100890) + bGlucNAc-14-Man-R (MNXM744340) = UDP (MNXM1102128)
Not balanced or not checked.
Compounds:
- UDP-N-acetyl-alpha-D-galactosamine (MNXM1100890; chebi:67138), C17H25N3O17P2, charge -2, SMILES CC(=O)N[C@H]1[C@@H](OP(=O)([O-])OP(=O)([O-])OC[C@H]2O[C@@H](N3C=CC(=O)NC3=O)[C@H](O)[C@@H]2O)O[C@H](CO)[C@H](O)[C@@H]1O
- bGlucNAc-14-Man-R (MNXM744340; seedM:cpd37032), C17H28N2O12*3, charge 1, SMILES [*][NH2+][C@H](C([*])=O)[C@H]([*])O[C@H]1O[C@H](CO)[C@@H](O[C@@H]2O[C@H](CO)[C@@H](O)[C@H](O)[C@H]2NC(C)=O)[C@H](O)[C@@H]1O
- UDP (MNXM1102128; chebi:58223), C9H11N2O12P2, charge -3, SMILES O=C1C=CN([C@@H]2O[C@H](COP(=O)([O-])OP(=O)([O-])[O-])[C@@H](O)[C@H]2O)C(=O)N1

The same reaction in each source database:
- ModelSEED: UDP-GalNAc + bGlucNAc-14-Man-R = UDP + H+

Names: protein O-mannose beta-1,3-N-acetylgalactosaminyltransferase
EC numbers: 2.4.1.313 (protein O-mannose beta-1,3-N-acetylgalactosaminyltransferase)
Source identifiers: ModelSEED rxn43546
MetaNetX MNXR185222
